RDM1 (Homo sapiens): relations recorded in Comparative Toxicogenomics Database
Gene-to-gene relations here were derived automatically, often by joining two papers through a shared chemical. They need not mean that one gene acts on the other.

RDM1 has its expression controlled by NOG [PMID 27188386]; TGFB1 [PMID 30165855].
RDM1 is affected by 17beta-estradiol [PMID 30165855]; 5-aza-2'-deoxycytidine [PMID 23300844]; Enterolactone [PMID 19167446]; N-Nitrosopyrrolidine [PMID 32234424]; acrylamide [PMID 32763439]; aflatoxin B1 [PMID 27153756]; all-trans-retinoic acid [PMID 33167477]; benzo[a]pyrene [PMID 27901495]; bisphenol A [PMID 30951980, 33221593, 36232920]; bisphenol F [PMID 31601247]; calcitriol [PMID 21592394]; cisplatin [PMID 23300844]; coumestrol [PMID 19167446]; dorsomorphin [PMID 27188386]; entinostat [PMID 26272509]; hydrogen peroxide [PMID 20044591]; methylmercury chloride [PMID 28001369]; panobinostat [PMID 27188386]; phenylmercury acetate [PMID 26272509, 27188386]; silicon dioxide [PMID 25895662]; sodium arsenite [PMID 29301061]; testosterone [PMID 21592394]; trichostatin A [PMID 24935251, 26272509]; urethane [PMID 28818685]; valproic acid [PMID 23179753, 24383497, 24935251, 25192806, 26272509, 27188386 and 1 more].
RDM1 is affected by vorinostat [PMID 27188386].